Ortholog: guanine nucleotide-binding protein G(I)/G(S)/G(O) subunit gamma-12
KEGG ortholog K04347
Symbol: GNG12

Pathways:
- MAPK signaling pathway (map04010)
- Ras signaling pathway (map04014)
- Chemokine signaling pathway (map04062)
- Hormone signaling (map04081)
- Neuroactive ligand signaling (map04082)
- PI3K-Akt signaling pathway (map04151)
- Apelin signaling pathway (map04371)
- Circadian entrainment (map04713)
- Retrograde endocannabinoid signaling (map04723)
- Glutamatergic synapse (map04724)
- Cholinergic synapse (map04725)
- Serotonergic synapse (map04726)
- GABAergic synapse (map04727)
- Dopaminergic synapse (map04728)
- Regulation of actin cytoskeleton (map04810)
- map04900 (map04900)
- Relaxin signaling pathway (map04926)
- Morphine addiction (map05032)
- Alcoholism (map05034)
- Human cytomegalovirus infection (map05163)
- Kaposi sarcoma-associated herpesvirus infection (map05167)
- Human immunodeficiency virus 1 infection (map05170)
- Pathways in cancer (map05200)

Functional classification:
- KEGG Orthology (KO) > Brite Hierarchies > Protein families: signaling and cellular processes > Exosome
- KEGG Orthology (KO) > Brite Hierarchies > Protein families: signaling and cellular processes > GTP-binding proteins
- Exosome > Exosomal proteins > Exosomal proteins of other body fluids (saliva and urine)
- Exosome > Exosomal proteins > Exosomal proteins of colorectal cancer cells
- GTP-binding proteins > Heterotrimeric G-proteins > Gamma Subunits > Gamma [OT]

Genes in model organisms:
- Homo sapiens (human): GNG12, 648044
- Mus musculus (house mouse): Gng14, Gng12
- Rattus norvegicus (rat): Gng12, Gng14
- Danio rerio (zebrafish): gng12b, gng12a

References:
- Cook LA et al. Identification of a region in G protein gamma subunits conserved across species but hypervariable among subunit isoforms. Protein Sci 10:2548-55 (2001) doi:10.1110/ps.ps.26401
